Organism: Methanococcus aeolicus (strain ATCC BAA-1280 / DSM 17508 / OCM 812 / Nankai-3)

Member: GTP-dependent dephospho-CoA kinase, gene Maeo_0282, UniProt A6UTP9, EC 2.7.1.237
  3'-dephospho-CoA + GTP = GDP + CoA + H(+) [RHEA:61156]
  Function: Catalyzes the GTP-dependent phosphorylation of the 3'-hydroxyl group of dephosphocoenzyme A to form coenzyme A (CoA).
  Evidence for the pathway: by sequence model
Member: Probable L-tyrosine/L-aspartate decarboxylase, gene mfnA (Maeo_1008), UniProt A6UVR4, EC 4.1.1.11, 4.1.1.25
  L-tyrosine + H(+) = tyramine + CO2 [RHEA:14345]
  L-aspartate + H(+) = beta-alanine + CO2 [RHEA:19497]
  Cofactors: pyridoxal 5'-phosphate
  Evidence for the pathway: by sequence model

Pathway: coenzyme A biosynthesis (cofactor biosynthesis) in Methanococcus aeolicus (strain ATCC BAA-1280 / DSM 17508 / OCM 812 / Nankai-3).
